Category: Congenital secretory diarrhea, sodium type (disorder)
Organism: Homo sapiens
Source: DisGeNet, disease

Members (2):
- SLC9A3, SPINT2